Relations of Homo sapiens IDH2 in PhosphoSitePlus, through Pathway Commons

IDH2 has its phosphorylation controlled by FLT3 [PMID 34289383].